# EEB1, Eeb1p (Saccharomyces cerevisiae S288c)

Lipid-related gene in the LIPID MAPS Proteome Database (LMP007394). Gene ID 856010. UniProt Q02891.

Synonyms: -
EC Number: 2.3.1.84
Catalytic Activity: Acetyl-CoA + an alcohol = CoA + an acetyl ester.
Function: Displays enzymatic activity both for medium-chain fatty acid (MCFA) ethyl ester synthesis and hydrolysis (esterase activity). MCFA are toxic for yeast and this enzyme could thus be involved in their detoxification by esterification
Function: Displays enzymatic activity both for medium-chain fatty acid (MCFA) ethyl ester synthesis and hydrolysis (esterase activity). MCFA are toxic for yeast and this enzyme could thus be involved in their detoxification by esterification. {ECO:0000269 PubMed:16361250}.
Similarity: Belongs to the AB hydrolase superfamily. AB hydrolase 4 family
Similarity: Belongs to the AB hydrolase superfamily. AB hydrolase 4 family. {ECO:0000305}.
GO function: alcohol O-acetyltransferase activity (IEA); alcohol O-octanoyltransferase activity (IDA); short-chain carboxylesterase activity (IDA)
GO process: medium-chain fatty acid biosynthetic process (IDA); medium-chain fatty acid catabolic process (IMP)
Domains: AB-hydrolase YheT, putative; Alpha/Beta hydrolase fold; Alpha/beta hydrolase fold-1; Uncharacterised protein family UPF0017, hydrolase-like, conserved site